Regulated entity: ETV4
Type: protein
Organism: Homo sapiens
Identifier: P43268
Protein name: ETS translocation variant 4

Curated causal relations that act on it:
STK11 (Serine/threonine-protein kinase STK11) destabilizes ETV4 by phosphorylation.
  Evidence (PMID 16912160; Homo sapiens): LKB1 phosphorylated PEA3 and promoted its degradation through a proteasome-mediated mechanism.